Phospholipid metabolism in Xanthobacter versatilis

Class: Lipid metabolism

Member: Phosphate acyltransferase, gene plsX (Xaut_4384), UniProt A7INL1, EC 2.3.1.274
  a fatty acyl-[ACP] + phosphate = an acyl phosphate + holo-[ACP] [RHEA:42292]
  Location: Cytoplasm
  Evidence for the pathway: by sequence model
